Reaction: S-Adenosyl-L-methionine + Columbamine <-> S-Adenosyl-L-homocysteine + Palmatine (SABIO-RK)

Coptis japonica: columbamine O-methyltransferase (EC 2.1.1.118), Q8H9A8. Source: Molecular cloning of columbamine O-methyltransferase from cultured Coptis japonica cells (PMID 12423366).
  - S-Adenosyl-L-methionine + Columbamine => Palmatine + S-Adenosyl-L-homocysteine; rate law Michaelis-Menten; recombinant; pH 7.8, 30 °C; concentration(S-Adenosyl-L-methionine) 0.001 M, Vmax 1.25e-07 ± 1.2e-08 katal g^-1, Km(Columbamine) 6.6e-05 ± 1.8e-05 M